Pathway: wybutosine-tRNA(Phe) biosynthesis
Organism: Xenopus laevis (African clawed frog)

Class: tRNA modification

Member: S-adenosyl-L-methionine-dependent tRNA 4-demethylwyosine synthase TYW1, gene tyw1, UniProt Q2KHP8, EC 4.1.3.44
  N(1)-methylguanosine(37) in tRNA(Phe) + pyruvate + S-adenosyl-L-methionine => 4-demethylwyosine(37) in tRNA(Phe) + 5'-deoxyadenosine + L-methionine + CO2 + H2O [RHEA:36347]
  Cofactors: [4Fe-4S] cluster
  Function: Involved in the biosynthesis of wybutosine, a hyper modified guanosine with a tricyclic base located at position 37 of eukaryotic phenylalanine tRNA (tRNA(Phe)) that contributes to maintenance of the translational reading frame. Catalyzes the condensation of N-methylguanine with 2 carbon atoms from pyruvate to form the tricyclic 4-demethylwyosine, an intermediate in wybutosine biosynthesis.
Member: tRNA wybutosine-synthesizing protein 3 homolog, gene tyw3, UniProt Q641F8, EC 2.1.1.282
  4-demethyl-7-[(3S)-3-amino-3-carboxypropyl]wyosine(37) in tRNA(Phe) + S-adenosyl-L-methionine => 7-[(3S)-3-amino-3-carboxypropyl]wyosine(37) in tRNA(Phe) + S-adenosyl-L-homocysteine + H(+) [RHEA:36635]
  Function: S-adenosyl-L-methionine-dependent methyltransferase involved in the biosynthesis of wybutosine, a hyper modified guanosine with a tricyclic base located at position 37 of eukaryotic phenylalanine tRNA (tRNA(Phe)) that contributes to maintenance of the translational reading frame. Catalyzes the methylation of 4-demethylwyosine, generating intermediates required for the formation of mature wybutosine.
